lipopolysaccharide, Escherichia coli O111 B4 (part 1 of 5)
Homo sapiens, Comparative Toxicogenomics Database, MeSH C440499

Lipopolysaccharide, Escherichia coli O111 B4 results in increased expression of mRNA:
- CD86, ICAM1, IL6, SELE, SOD2, VCAM1 (PMID 12794122)
- CXCL10, MAVS, PTGS2 (PMID 27183587)
- RHO, ROCK1, ROCK2 (PMID 30924981)
- ACTA2, COL1A1 (PMID 32721574)
- PLA2G7, PTAFR (PMID 21432021)
- CCL2 (PMID 29355601)
- CDH1 (PMID 30753810)
- CXCL8 (PMID 21436242)
- F3 (PMID 7600656)
- IL1B (PMID 21430222)
- NOS2 (PMID 25655391)
- PRNCR1 (PMID 33049095)
- STS (PMID 26220752)
- TGFBI (PMID 27287417)
- TNF (PMID 15302094)

Lipopolysaccharide, Escherichia coli O111 B4 results in increased expression of protein:
- ICAM1, SELE, SOD2, VCAM1 (PMID 12794122)
- IL1B, RHO, ROCK1, ROCK2 (PMID 30924981)
- ACTA2, COL1A1 (PMID 32721574)
- CASP3, NLRP3 (PMID 33049095)
- CD14, IL10 (PMID 29126656)
- IL12B, TNFAIP3 (PMID 28673093)
- IL6, TNF (PMID 10700573)
- ADAM17 (PMID 26298005)
- CD86 (PMID 30944281)
- CDH1 (PMID 30753810)
- CXCL8 (PMID 29355601)
- PTGS2 (PMID 19549798)
- SPP1 (PMID 18703563)
- TLR4 (PMID 21767162)
- TSLP (PMID 24670797)

Lipopolysaccharide, Escherichia coli O111 B4 results in increased secretion of protein:
- ANGPT1, ANGPT2, VEGFA, VEGFC (PMID 26467187)
- CXCL8, IL6 (PMID 12794122)
- CCL2 (PMID 22020770)
- CCL3 (PMID 12538206)
- CCL5 (PMID 29348435)
- HMGB1 (PMID 23146691)
- IL1B (PMID 18946510)
- TGFBI (PMID 27287417)
- TNF (PMID 17868967)

Lipopolysaccharide, Escherichia coli O111 B4 results in increased phosphorylation of protein:
- JAK2, STAT1, STAT3 (PMID 26298005)
- AKT1, MAPK8 (PMID 21430222)
- MAPK1, MAPK3 (PMID 15302094)
- MYL2 (PMID 38823539)
- NFKB1 (PMID 33049095)
- NFKBIA (PMID 30924981)
- RELA (PMID 21436242)

Lipopolysaccharide, Escherichia coli O111 B4 results in decreased expression of protein:
- CDH5, OCLN, S1PR1, SPHK1, TJP1 (PMID 38823539)

Lipopolysaccharide, Escherichia coli O111 B4 results in decreased expression of mRNA:
- CYP1A2, CYP3A4, SULT1E1 (PMID 26220752)
- IL18 (PMID 38698414)
- MIR330 (PMID 33049095)

Lipopolysaccharide, Escherichia coli O111 B4 affects the expression of protein:
- CXCR4, NLRP3, PER1, VIM (PMID 32420661)

Lipopolysaccharide, Escherichia coli O111 B4 affects the localization of protein:
- FOS, JUN (PMID 22020770)
- RELA (PMID 25655391)

Lipopolysaccharide, Escherichia coli O111 B4 results in increased activity of protein:
- F3 (PMID 7600656)

Lipopolysaccharide, Escherichia coli O111 B4 results in decreased activity of protein:
- HCN2 (PMID 21609720)

Lipopolysaccharide, Escherichia coli O111 B4 results in decreased expression of mRNA alternative form:
- INS (PMID 22558381)

Lipopolysaccharide, Escherichia coli O111 B4 results in increased expression of protein modified form:
- PROCR (PMID 26298005)

Interactions in context:
- 3-(5-(2,3-dichlorophenyl)-1H-tetrazol-1-yl)methylpyridine inhibits the reaction [[[lipopolysaccharide, Escherichia coli O111 B4 co-treated with Adenosine Triphosphate] results in increased secretion of Biological Factors] which results in increased expression of ACTA2 mRNA] (PMID 32721574)
- 3-(5-(2,3-dichlorophenyl)-1H-tetrazol-1-yl)methylpyridine inhibits the reaction [[[lipopolysaccharide, Escherichia coli O111 B4 co-treated with Adenosine Triphosphate] results in increased secretion of Biological Factors] which results in increased expression of ACTA2 protein] (PMID 32721574)
- Adenosine Triphosphate promotes the reaction [lipopolysaccharide, Escherichia coli O111 B4 results in increased expression of ACTA2 mRNA] (PMID 32721574)
- Adenosine Triphosphate promotes the reaction [lipopolysaccharide, Escherichia coli O111 B4 results in increased expression of ACTA2 protein] (PMID 32721574)
- Adenosine Triphosphate promotes the reaction [[lipopolysaccharide, Escherichia coli O111 B4 results in increased secretion of Biological Factors] which results in increased expression of ACTA2 mRNA] (PMID 32721574)
- Adenosine Triphosphate promotes the reaction [[lipopolysaccharide, Escherichia coli O111 B4 results in increased secretion of Biological Factors] which results in increased expression of ACTA2 protein] (PMID 32721574)
- ethyl 6-(N-(2-chloro-4-fluorophenyl)sulfamoyl)cyclohex-1-ene-1-carboxylate inhibits the reaction [[[lipopolysaccharide, Escherichia coli O111 B4 co-treated with Adenosine Triphosphate] results in increased secretion of Biological Factors] which results in increased expression of ACTA2 mRNA] (PMID 32721574)
- ethyl 6-(N-(2-chloro-4-fluorophenyl)sulfamoyl)cyclohex-1-ene-1-carboxylate inhibits the reaction [[[lipopolysaccharide, Escherichia coli O111 B4 co-treated with Adenosine Triphosphate] results in increased secretion of Biological Factors] which results in increased expression of ACTA2 protein] (PMID 32721574)
- L 709049 inhibits the reaction [[[lipopolysaccharide, Escherichia coli O111 B4 co-treated with Adenosine Triphosphate] results in increased secretion of Biological Factors] which results in increased expression of ACTA2 mRNA] (PMID 32721574)
- L 709049 inhibits the reaction [[[lipopolysaccharide, Escherichia coli O111 B4 co-treated with Adenosine Triphosphate] results in increased secretion of Biological Factors] which results in increased expression of ACTA2 protein] (PMID 32721574)
- [[lipopolysaccharide, Escherichia coli O111 B4 co-treated with Adenosine Triphosphate] results in increased secretion of Biological Factors] which results in increased expression of ACTA2 mRNA (PMID 32721574)
- [[lipopolysaccharide, Escherichia coli O111 B4 co-treated with Adenosine Triphosphate] results in increased secretion of Biological Factors] which results in increased expression of ACTA2 protein (PMID 32721574)
- [lipopolysaccharide, Escherichia coli O111 B4 results in increased secretion of Biological Factors] which results in increased expression of ACTA2 mRNA (PMID 32721574)
- [lipopolysaccharide, Escherichia coli O111 B4 results in increased secretion of Biological Factors] which results in increased expression of ACTA2 protein (PMID 32721574)
- Methylthiouracil inhibits the reaction [lipopolysaccharide, Escherichia coli O111 B4 results in increased expression of ADAM17 protein] (PMID 26298005)
- GSDMD protein affects the reaction [[lipopolysaccharide, Escherichia coli O111 B4 co-treated with INS protein co-treated with sodium arsenite] results in decreased phosphorylation of AKT1 protein] (PMID 34920032)
- [lipopolysaccharide, Escherichia coli O111 B4 co-treated with INS protein co-treated with sodium arsenite] results in decreased phosphorylation of AKT1 protein (PMID 34920032)
- 1,1-dimethylbutyl-1-deoxy-Delta(9)-THC inhibits the reaction [lipopolysaccharide, Escherichia coli O111 B4 results in increased secretion of ANGPT1 protein] (PMID 26467187)
- arachidonyl-2-chloroethylamide inhibits the reaction [lipopolysaccharide, Escherichia coli O111 B4 results in increased secretion of ANGPT1 protein] (PMID 26467187)
- 1,1-dimethylbutyl-1-deoxy-Delta(9)-THC inhibits the reaction [lipopolysaccharide, Escherichia coli O111 B4 results in increased secretion of ANGPT2 protein] (PMID 26467187)
- arachidonyl-2-chloroethylamide inhibits the reaction [lipopolysaccharide, Escherichia coli O111 B4 results in increased secretion of ANGPT2 protein] (PMID 26467187)
- pterostilbene inhibits the reaction [[TNF protein co-treated with IFNG protein co-treated with lipopolysaccharide, Escherichia coli O111 B4] results in increased expression of ATF2 protein modified form] (PMID 19549798)
- [TNF protein co-treated with IFNG protein co-treated with lipopolysaccharide, Escherichia coli O111 B4] results in increased expression of ATF2 protein modified form (PMID 19549798)
- 3-methyladenine inhibits the reaction [[Arsenic Trioxide co-treated with lipopolysaccharide, Escherichia coli O111 B4] results in increased cleavage of CASP1 protein] (PMID 30237538)
- [Adenosine Triphosphate co-treated with lipopolysaccharide, Escherichia coli O111 B4] results in increased activity of and results in increased cleavage of CASP1 protein (PMID 37001609)
- CA 074 methyl ester inhibits the reaction [[Arsenic Trioxide co-treated with lipopolysaccharide, Escherichia coli O111 B4] results in increased cleavage of CASP1 protein] (PMID 30237538)
- HK1 protein affects the reaction [[Adenosine Triphosphate co-treated with lipopolysaccharide, Escherichia coli O111 B4] results in increased activity of CASP1 protein] (PMID 37001609)
- HK1 protein affects the reaction [hydroxysafflor yellow A inhibits the reaction [[Adenosine Triphosphate co-treated with lipopolysaccharide, Escherichia coli O111 B4] results in increased activity of CASP1 protein]] (PMID 37001609)
- hydroxysafflor yellow A inhibits the reaction [[Adenosine Triphosphate co-treated with lipopolysaccharide, Escherichia coli O111 B4] results in increased activity of and results in increased cleavage of CASP1 protein] (PMID 37001609)
- [lipopolysaccharide, Escherichia coli O111 B4 co-treated with Adenosine Triphosphate] results in increased cleavage of CASP1 protein (PMID 38401882)
- [lipopolysaccharide, Escherichia coli O111 B4 co-treated with Adenosine Triphosphate] results in increased expression of CASP1 protein modified form (PMID 32721574)
- [lipopolysaccharide, Escherichia coli O111 B4 co-treated with Rotenone] results in increased expression of CASP1 mRNA (PMID 30927257)
- [lipopolysaccharide, Escherichia coli O111 B4 co-treated with Rotenone] results in increased expression of CASP1 protein (PMID 30927257)
- MIR22 mRNA inhibits the reaction [[lipopolysaccharide, Escherichia coli O111 B4 co-treated with Rotenone] results in increased expression of CASP1 protein] (PMID 30927257)
- N-(1,2,3,5,6,7-hexahydro-S-indacen-4-ylcarbamoyl)-4-(2-hydroxy-2-propanyl)-2-furansulfonamide affects the reaction [[lipopolysaccharide, Escherichia coli O111 B4 co-treated with Adenosine Triphosphate] results in increased cleavage of CASP1 protein] (PMID 38401882)
- N-(1,2,3,5,6,7-hexahydro-S-indacen-4-ylcarbamoyl)-4-(2-hydroxy-2-propanyl)-2-furansulfonamide inhibits the reaction [[Arsenic Trioxide co-treated with lipopolysaccharide, Escherichia coli O111 B4] results in increased cleavage of CASP1 protein] (PMID 30237538)
- N-(1,2,3,5,6,7-hexahydro-S-indacen-4-ylcarbamoyl)-4-(2-hydroxy-2-propanyl)-2-furansulfonamide inhibits the reaction [[lipopolysaccharide, Escherichia coli O111 B4 co-treated with Adenosine Triphosphate] results in increased expression of CASP1 protein modified form] (PMID 32721574)
- neoisoliquiritin affects the reaction [[lipopolysaccharide, Escherichia coli O111 B4 co-treated with Adenosine Triphosphate] results in increased cleavage of CASP1 protein] (PMID 38401882)
- Taurine inhibits the reaction [[Arsenic Trioxide co-treated with lipopolysaccharide, Escherichia coli O111 B4] results in increased cleavage of CASP1 protein] (PMID 30237538)
- MIR330 mRNA inhibits the reaction [lipopolysaccharide, Escherichia coli O111 B4 results in increased expression of CASP3 protein] (PMID 33049095)
- PRNCR1 mRNA promotes the reaction [lipopolysaccharide, Escherichia coli O111 B4 results in increased expression of CASP3 protein] (PMID 33049095)
- 2-Propanol inhibits the reaction [lipopolysaccharide, Escherichia coli O111 B4 results in increased secretion of CCL2 protein] (PMID 22020770)
- Bucladesine inhibits the reaction [lipopolysaccharide, Escherichia coli O111 B4 results in increased expression of CCL3 protein] (PMID 12538206)
- Epinephrine inhibits the reaction [lipopolysaccharide, Escherichia coli O111 B4 results in increased expression of CCL3 mRNA] (PMID 12538206)
- Epinephrine inhibits the reaction [lipopolysaccharide, Escherichia coli O111 B4 results in increased expression of CCL3 protein] (PMID 12538206)
- Isoproterenol inhibits the reaction [lipopolysaccharide, Escherichia coli O111 B4 results in increased expression of CCL3 protein] (PMID 12538206)
- Propranolol inhibits the reaction [Epinephrine inhibits the reaction [lipopolysaccharide, Escherichia coli O111 B4 results in increased expression of CCL3 protein]] (PMID 12538206)
- 1-palmitoyl-2-arachidonyl-3-phosphorylcholine metabolite inhibits the reaction [lipopolysaccharide, Escherichia coli O111 B4 results in increased secretion of CCL5 protein] (PMID 29348435)
- Peptides inhibits the reaction [lipopolysaccharide, Escherichia coli O111 B4 results in increased secretion of CCL5 protein] (PMID 29348435)
- Polymyxin B inhibits the reaction [lipopolysaccharide, Escherichia coli O111 B4 results in increased secretion of CCL5 protein] (PMID 29348435)
- IFNG protein promotes the reaction [lipopolysaccharide, Escherichia coli O111 B4 inhibits the reaction [lipopolysaccharide, Escherichia coli O111 B4 results in increased expression of CD14 protein]] (PMID 29126656)
- IkK-16 compound promotes the reaction [lipopolysaccharide, Escherichia coli O111 B4 results in increased expression of CD14 protein] (PMID 29126656)
- lipopolysaccharide, Escherichia coli O111 B4 inhibits the reaction [lipopolysaccharide, Escherichia coli O111 B4 results in increased expression of CD14 protein] (PMID 29126656)
- [TLR4 protein co-treated with LY96 protein co-treated with CD14 protein] results in increased susceptibility to lipopolysaccharide, Escherichia coli O111 B4 (PMID 23680697)
- [[TLR4 protein co-treated with LY96 protein co-treated with CD14 protein] results in increased susceptibility to lipopolysaccharide, Escherichia coli O111 B4] which results in increased expression of CXCL8 mRNA (PMID 23680697)
- lipopolysaccharide, Escherichia coli O111 B4 inhibits the reaction [lipopolysaccharide, Escherichia coli O111 B4 results in increased expression of CD86 mRNA] (PMID 12794122)
- N-acetyl-tyrosyl-valyl-alanyl-aspartyl chloromethyl ketone inhibits the reaction [lipopolysaccharide, Escherichia coli O111 B4 results in increased expression of CD86 protein] (PMID 30944281)
- Polymyxin B inhibits the reaction [lipopolysaccharide, Escherichia coli O111 B4 results in increased expression of CD86 protein] (PMID 30944281)
- lipopolysaccharide, Escherichia coli O111 B4 affects the reaction [mangiferin affects the expression of CDH1 protein] (PMID 32420661)
- pelargonidin inhibits the reaction [lipopolysaccharide, Escherichia coli O111 B4 results in increased expression of CDH1 mRNA] (PMID 30753810)
- pelargonidin inhibits the reaction [lipopolysaccharide, Escherichia coli O111 B4 results in increased expression of CDH1 protein] (PMID 30753810)
- kaempferol inhibits the reaction [lipopolysaccharide, Escherichia coli O111 B4 results in decreased expression of CDH5 protein] (PMID 38823539)
- 3-(5-(2,3-dichlorophenyl)-1H-tetrazol-1-yl)methylpyridine inhibits the reaction [[[lipopolysaccharide, Escherichia coli O111 B4 co-treated with Adenosine Triphosphate] results in increased secretion of Biological Factors] which results in increased expression of COL1A1 mRNA] (PMID 32721574)
- 3-(5-(2,3-dichlorophenyl)-1H-tetrazol-1-yl)methylpyridine inhibits the reaction [[[lipopolysaccharide, Escherichia coli O111 B4 co-treated with Adenosine Triphosphate] results in increased secretion of Biological Factors] which results in increased expression of COL1A1 protein] (PMID 32721574)
- Adenosine Triphosphate promotes the reaction [lipopolysaccharide, Escherichia coli O111 B4 results in increased expression of COL1A1 mRNA] (PMID 32721574)
- Adenosine Triphosphate promotes the reaction [lipopolysaccharide, Escherichia coli O111 B4 results in increased expression of COL1A1 protein] (PMID 32721574)
- Adenosine Triphosphate promotes the reaction [[lipopolysaccharide, Escherichia coli O111 B4 results in increased secretion of Biological Factors] which results in increased expression of COL1A1 mRNA] (PMID 32721574)
- Adenosine Triphosphate promotes the reaction [[lipopolysaccharide, Escherichia coli O111 B4 results in increased secretion of Biological Factors] which results in increased expression of COL1A1 protein] (PMID 32721574)
- ethyl 6-(N-(2-chloro-4-fluorophenyl)sulfamoyl)cyclohex-1-ene-1-carboxylate inhibits the reaction [[[lipopolysaccharide, Escherichia coli O111 B4 co-treated with Adenosine Triphosphate] results in increased secretion of Biological Factors] which results in increased expression of COL1A1 mRNA] (PMID 32721574)
- ethyl 6-(N-(2-chloro-4-fluorophenyl)sulfamoyl)cyclohex-1-ene-1-carboxylate inhibits the reaction [[[lipopolysaccharide, Escherichia coli O111 B4 co-treated with Adenosine Triphosphate] results in increased secretion of Biological Factors] which results in increased expression of COL1A1 protein] (PMID 32721574)
- L 709049 inhibits the reaction [[[lipopolysaccharide, Escherichia coli O111 B4 co-treated with Adenosine Triphosphate] results in increased secretion of Biological Factors] which results in increased expression of COL1A1 mRNA] (PMID 32721574)
- L 709049 inhibits the reaction [[[lipopolysaccharide, Escherichia coli O111 B4 co-treated with Adenosine Triphosphate] results in increased secretion of Biological Factors] which results in increased expression of COL1A1 protein] (PMID 32721574)
- [[lipopolysaccharide, Escherichia coli O111 B4 co-treated with Adenosine Triphosphate] results in increased secretion of Biological Factors] which results in increased expression of COL1A1 mRNA (PMID 32721574)
- [[lipopolysaccharide, Escherichia coli O111 B4 co-treated with Adenosine Triphosphate] results in increased secretion of Biological Factors] which results in increased expression of COL1A1 protein (PMID 32721574)
- [lipopolysaccharide, Escherichia coli O111 B4 results in increased secretion of Biological Factors] which results in increased expression of COL1A1 mRNA (PMID 32721574)
- [lipopolysaccharide, Escherichia coli O111 B4 results in increased secretion of Biological Factors] which results in increased expression of COL1A1 protein (PMID 32721574)
- 3-methyladenine inhibits the reaction [[Arsenic Trioxide co-treated with lipopolysaccharide, Escherichia coli O111 B4] results in increased expression of CTSB protein] (PMID 30237538)
- [Arsenic Trioxide co-treated with lipopolysaccharide, Escherichia coli O111 B4] results in increased expression of CTSB protein (PMID 30237538)
- CA 074 methyl ester inhibits the reaction [[Arsenic Trioxide co-treated with lipopolysaccharide, Escherichia coli O111 B4] results in increased expression of CTSB protein] (PMID 30237538)
- [lipopolysaccharide, Escherichia coli O111 B4 co-treated with Nanotubes, Carbon] results in increased expression of CTSB protein modified form (PMID 21800904)
- Taurine inhibits the reaction [[Arsenic Trioxide co-treated with lipopolysaccharide, Escherichia coli O111 B4] results in increased expression of CTSB protein] (PMID 30237538)
- MAVS protein affects the reaction [lipopolysaccharide, Escherichia coli O111 B4 results in increased expression of CXCL10 mRNA] (PMID 27183587)
- RIGI protein affects the reaction [lipopolysaccharide, Escherichia coli O111 B4 results in increased expression of CXCL10 mRNA] (PMID 27183587)
- Dapsone inhibits the reaction [lipopolysaccharide, Escherichia coli O111 B4 results in increased expression of CXCL8 mRNA] (PMID 21436242)
- Dapsone inhibits the reaction [lipopolysaccharide, Escherichia coli O111 B4 results in increased secretion of CXCL8 protein] (PMID 21436242)
- Dexamethasone inhibits the reaction [lipopolysaccharide, Escherichia coli O111 B4 results in increased expression of CXCL8 mRNA] (PMID 21436242)
- Dexamethasone inhibits the reaction [lipopolysaccharide, Escherichia coli O111 B4 results in increased secretion of CXCL8 protein] (PMID 21436242)
- Gallic Acid inhibits the reaction [[lipopolysaccharide, Escherichia coli O111 B4 co-treated with IFNG protein] results in increased secretion of CXCL8 protein] (PMID 33130239)
- [lipopolysaccharide, Escherichia coli O111 B4 co-treated with IFNG protein] results in increased secretion of CXCL8 protein (PMID 33130239)
- [lipopolysaccharide, Escherichia coli O111 B4 co-treated with Tetradecanoylphorbol Acetate] results in increased expression of CXCL8 mRNA (PMID 23680697)
- [lipopolysaccharide, Escherichia coli O111 B4 co-treated with Tetradecanoylphorbol Acetate] results in increased secretion of CXCL8 protein (PMID 23680697)
- LRCH4 protein promotes the reaction [lipopolysaccharide, Escherichia coli O111 B4 results in increased expression of CXCL8 mRNA] (PMID 30523158)
- MAVS protein affects the reaction [lipopolysaccharide, Escherichia coli O111 B4 results in increased expression of CXCL8 mRNA] (PMID 27183587)
- Polymyxin B inhibits the reaction [[lipopolysaccharide, Escherichia coli O111 B4 co-treated with Tetradecanoylphorbol Acetate] results in increased expression of CXCL8 mRNA] (PMID 23680697)
- RIGI protein affects the reaction [lipopolysaccharide, Escherichia coli O111 B4 results in increased expression of CXCL8 mRNA] (PMID 27183587)
- tofacitinib inhibits the reaction [[lipopolysaccharide, Escherichia coli O111 B4 co-treated with IFNG protein] results in increased secretion of CXCL8 protein] (PMID 33130239)
- verbascose inhibits the reaction [[lipopolysaccharide, Escherichia coli O111 B4 co-treated with IFNG protein] results in increased secretion of CXCL8 protein] (PMID 33130239)
- mangiferin affects the reaction [lipopolysaccharide, Escherichia coli O111 B4 affects the expression of CXCR4 protein] (PMID 32420661)
- CYBA protein affects the reaction [Diethylhexyl Phthalate inhibits the reaction [lipopolysaccharide, Escherichia coli O111 B4 results in increased expression of IL12B protein]] (PMID 28673093)
- DUOX2 protein affects the reaction [Diethylhexyl Phthalate inhibits the reaction [lipopolysaccharide, Escherichia coli O111 B4 results in increased expression of IL12B protein]] (PMID 28673093)
- pterostilbene inhibits the reaction [[TNF protein co-treated with IFNG protein co-treated with lipopolysaccharide, Escherichia coli O111 B4] results in increased expression of ELK1 protein modified form] (PMID 19549798)
- [TNF protein co-treated with IFNG protein co-treated with lipopolysaccharide, Escherichia coli O111 B4] results in increased expression of ELK1 protein modified form (PMID 19549798)
- Resveratrol inhibits the reaction [lipopolysaccharide, Escherichia coli O111 B4 results in increased activity of F3 protein] (PMID 9974427)
- Resveratrol inhibits the reaction [lipopolysaccharide, Escherichia coli O111 B4 results in increased expression of F3 mRNA] (PMID 9974427)
- [2-(2-amino-3-methoxyphenyl)-4H-1-benzopyran-4-one co-treated with 4-(4-fluorophenyl)-2-(4-hydroxyphenyl)-5-(4-pyridyl)imidazole co-treated with pyrazolanthrone] inhibits the reaction [lipopolysaccharide, Escherichia coli O111 B4 affects the localization of FOS protein] (PMID 22020770)
- 2-Propanol inhibits the reaction [lipopolysaccharide, Escherichia coli O111 B4 affects the localization of FOS protein] (PMID 22020770)
- [Adenosine Triphosphate co-treated with lipopolysaccharide, Escherichia coli O111 B4] results in increased cleavage of GSDMD protein (PMID 37001609)
- benzyloxycarbonylleucyl-leucyl-leucine aldehyde promotes the reaction [[lipopolysaccharide, Escherichia coli O111 B4 co-treated with sodium arsenite] results in increased expression of and results in increased cleavage of GSDMD protein] (PMID 34920032)
- benzyloxycarbonylleucyl-leucyl-leucine aldehyde promotes the reaction [[lipopolysaccharide, Escherichia coli O111 B4 co-treated with sodium arsenite] results in increased expression of GSDMD protein] (PMID 34920032)
- Chloroquine promotes the reaction [[lipopolysaccharide, Escherichia coli O111 B4 co-treated with sodium arsenite] results in increased expression of and results in increased cleavage of GSDMD protein] (PMID 34920032)
- GSDMD protein affects the reaction [[lipopolysaccharide, Escherichia coli O111 B4 co-treated with INS protein co-treated with sodium arsenite] results in decreased phosphorylation of GSK3B protein] (PMID 34920032)
- GSDMD protein affects the reaction [[lipopolysaccharide, Escherichia coli O111 B4 co-treated with INS protein co-treated with sodium arsenite] results in increased expression of IL18 protein] (PMID 34920032)
- GSDMD protein affects the reaction [[lipopolysaccharide, Escherichia coli O111 B4 co-treated with INS protein co-treated with sodium arsenite] results in increased expression of IL1B protein] (PMID 34920032)
- HK1 protein affects the reaction [[Adenosine Triphosphate co-treated with lipopolysaccharide, Escherichia coli O111 B4] results in increased cleavage of GSDMD protein] (PMID 37001609)
- HK1 protein affects the reaction [hydroxysafflor yellow A inhibits the reaction [[Adenosine Triphosphate co-treated with lipopolysaccharide, Escherichia coli O111 B4] results in increased cleavage of GSDMD protein]] (PMID 37001609)
- hydroxysafflor yellow A inhibits the reaction [[Adenosine Triphosphate co-treated with lipopolysaccharide, Escherichia coli O111 B4] results in increased cleavage of GSDMD protein] (PMID 37001609)
- [lipopolysaccharide, Escherichia coli O111 B4 co-treated with benzyloxycarbonylleucyl-leucyl-leucine aldehyde] results in increased expression of and results in increased cleavage of GSDMD protein (PMID 34920032)
- [lipopolysaccharide, Escherichia coli O111 B4 co-treated with benzyloxycarbonylleucyl-leucyl-leucine aldehyde] results in increased expression of GSDMD protein (PMID 34920032)
